Reaction: (2S)-2-Methylacyl-CoA <-> (2R)-2-Methylacyl-CoA (SABIO-RK)
KEGG Reaction: R04729